Pathway: AMP biosynthesis via de novo pathway
Organism: Capsicum frutescens (Cayenne pepper) (Tabasco pepper)

Class: Purine metabolism

Sub-pathway: AMP from IMP
Step 1 of 2: Adenylosuccinate synthetase 1, chloroplastic, gene PURA1, UniProt A9XLE1, EC 6.3.4.4
  IMP + L-aspartate + GTP = N(6)-(1,2-dicarboxyethyl)-AMP + GDP + phosphate + 2 H(+) [RHEA:15753]
  Cofactors: Mg(2+)
  Location: Plastid, chloroplast
  Function: Plays an important role in the de novo pathway and in the salvage pathway of purine nucleotide biosynthesis. Catalyzes the first committed step in the biosynthesis of AMP from IMP (By similarity).
  Evidence for the pathway: by sequence model
Step 1 of 2: Adenylosuccinate synthetase 2, chloroplastic, gene PURA2, UniProt A9XLE2, EC 6.3.4.4
  IMP + L-aspartate + GTP = N(6)-(1,2-dicarboxyethyl)-AMP + GDP + phosphate + 2 H(+) [RHEA:15753]
  Cofactors: Mg(2+)
  Location: Plastid, chloroplast
  Evidence for the pathway: by sequence model
